MNXR174151: GM2 synthase

Reaction: UDP-N-acetyl-alpha-D-galactosamine (MNXM1100890) + GM3 (MNXM1371881) = UDP (MNXM1102128) + CPD-1100 (MNXM727116)
Not balanced or not checked.
Compounds:
- UDP-N-acetyl-alpha-D-galactosamine (MNXM1100890; chebi:67138), C17H25N3O17P2, charge -2, SMILES CC(=O)N[C@H]1[C@@H](OP(=O)([O-])OP(=O)([O-])OC[C@H]2O[C@@H](N3C=CC(=O)NC3=O)[C@H](O)[C@@H]2O)O[C@H](CO)[C@H](O)[C@@H]1O
- GM3 (MNXM1371881; seedM:cpd12599), C42H72N2O21*, charge -1, SMILES [*]C(=O)N[C@@H](CO[C@@H]1O[C@H](CO)[C@@H](O[C@@H]2O[C@H](CO)[C@H](O)[C@H](O[C@]3(C(=O)[O-])C[C@H](O)[C@@H](NC(C)=O)[C@H]([C@H](O)[C@H](O)CO)O3)[C@H]2O)[C@H](O)[C@H]1O)[C@H](O)/C=C/CCCCCCCCCCCCC
- UDP (MNXM1102128; chebi:58223), C9H11N2O12P2, charge -3, SMILES O=C1C=CN([C@@H]2O[C@H](COP(=O)([O-])OP(=O)([O-])[O-])[C@@H](O)[C@H]2O)C(=O)N1
- CPD-1100 (MNXM727116; seedM:cpd22875), C50H85N3O26*, charge -1, SMILES [*]C(=O)N[C@@H](CO[C@@H]1O[C@H](CO)[C@@H](O[C@@H]2O[C@H](CO)[C@H](O[C@@H]3O[C@H](CO)[C@H](O)[C@H](O)[C@H]3NC(C)=O)[C@H](O[C@]3(C(=O)[O-])C[C@H](O)[C@@H](NC(C)=O)[C@H]([C@H](O)[C@H](O)CO)O3)[C@H]2O)[C@H](O)[C@H]1O)[C@H](O)/C=C/CCCCCCCCCCCCC
EC numbers: 2.4.1.92 ((N-acetylneuraminyl)-galactosylglucosylceramide N-acetylgalactosaminyltransferase)

The same reaction in each source database:
- ModelSEED rxn17617 (GM2 synthase; (N-acetylneuraminyl)-galactosylglucosylceramide N-acetylgalactosaminyltransferase; 2.4.1.92-RXN.c; GM2/GD2-synthase; GalNAc-T; UDP acetylgalactosamine-(N-acetylneuraminyl)-D-galactosyl-D-glucosylceramide acetylgalactosaminyltransferase; UDP-N-acetyl-D-galactosamine:(N-acetylneuraminyl)-D-galactosyl-D-glucosylceramide N-acetyl-D-galactosaminyltransferase; UDP-N-acetyl-D-galactosamine:1-O-[O-(N-acetyl-alpha-neuraminyl)-(2->3)-O-beta-D-galactopyranosyl-(1->4)-beta-D-glucopyranosyl]-ceramide 1,4-beta-N-acetyl-D-galactosaminyltransferase acetylgalactosaminyltransferase; UDP-N-acetyl-D-galactosamine:1-O-[O-(N-acetyl-alpha-neuraminyl)-(2->3)-O-beta-D-galactopyranosyl-(1->4)-beta-D-glucopyranosyl]-ceramide 4-beta-N-acetyl-D-galactosaminyltransferase; UDP-N-acetylgalactosamine GM3 N-acetylgalactosaminyltransferase; asialo-GM2 synthase; beta-1,4N-aetylgalactosaminyltransferase; ganglioside GM2 synthase; ganglioside GM3 acetylgalactosaminyltransferase; uridine diphosphoacetylgalactosamine-acetylneuraminylgalactosylglucosylceramide acetylgalactosaminyltransferase; uridine diphosphoacetylgalactosamine-ganglioside GM3 acetylgalactosaminyltransferase; uridine diphosphoacetylgalactosamine-hematoside acetylgalactosaminyltransferase): UDP-N-acetyl-D-galactosamine + GM3 = UDP + CPD-1100
- ModelSEED rxn48227: GM3 + UDP-GalNAc = UDP + CPD-1100
